Type: small molecule
Organism: Homo sapiens

Curated causal relations that act on it:
ATP1A3 (Sodium/potassium-transporting ATPase subunit alpha-3) up-regulates the quantity of [this small molecule] by relocalization.
  Evidence (PMID 22797008; Homo sapiens): The sodium/potassium transporting ATPase subunit alpha-3 (AT1A3; syn.: sodium pump subunit alpha-3; E.C. 3.6.3.9; UniProtKB ID: Q6PIC6) belongs to the cation transport ATPase (P-type) 3.A.3 family catalyzing hydrolysis of ATP coupled with the exchange of sodium and potassium ions across the plasma membrane. This action generates the electrochemical gradient of sodium and potassium ions thus providing energy for active transport of various nutrients. Three sodium/potassium transporting ATPase isoforms are expressed in the brain but AT1A3 is detectable in neurons exclusively.

KATP channel (complex: ABCC9, ABCC8, KCNJ11, KCNJ8) up-regulates the quantity of [this small molecule] by relocalization.
  Evidence (PMID 28842488; Homo sapiens): ATP-sensitive K+ (KATP) channels, found throughout the body, are generated as octameric complexes consisting of four pore-forming Kir6.1 or Kir6.2 subunits with four regulatory sulfonylurea receptor (SUR1 or SUR2) subunits.

KCNJ10 (ATP-sensitive inward rectifier potassium channel 10) up-regulates the quantity of [this small molecule] by relocalization.
  Evidence (PMID 24561201; Homo sapiens): KCNJ10 encodes Kir4.1, a member of the K+ channel family known as inwardly rectifying K+ (Kir) channels. Kir4.1 channels may comprise either Kir4.1 homomers or Kir4.1/Kir5.1 heteromers

KCNJ16 (Inward rectifier potassium channel 16) up-regulates the quantity of [this small molecule] by relocalization.
  Evidence (PMID 24561201; Homo sapiens): KCNJ10 encodes Kir4.1, a member of the K+ channel family known as inwardly rectifying K+ (Kir) channels. Kir4.1 channels may comprise either Kir4.1 homomers or Kir4.1/Kir5.1 heteromers

KCNQ1 (Potassium voltage-gated channel subfamily KQT member 1) up-regulates the quantity of [this small molecule] by relocalization.
  Evidence (PMID 19298256; Homo sapiens): KCNQ genes encode five Kv7 K+ channel subunits (Kv7.1–Kv7.5). Four of these (Kv7.2–Kv7.5) are expressed in the nervous system. Kv7.2 and Kv7.3 are the principal molecular components of the slow voltage-gated M-channel, which widely regulates neuronal excitability, although other subunits may contribute to M-like currents in some locations.

KCNQ2 (Potassium voltage-gated channel subfamily KQT member 2) up-regulates the quantity of [this small molecule] by relocalization.
  Evidence (PMID 19298256; Homo sapiens): KCNQ genes encode five Kv7 K+ channel subunits (Kv7.1–Kv7.5). Four of these (Kv7.2–Kv7.5) are expressed in the nervous system. Kv7.2 and Kv7.3 are the principal molecular components of the slow voltage-gated M-channel, which widely regulates neuronal excitability, although other subunits may contribute to M-like currents in some locations.

KCNQ3 (Potassium voltage-gated channel subfamily KQT member 3) up-regulates the quantity of [this small molecule] by relocalization.
  Evidence (PMID 19298256; Homo sapiens): KCNQ genes encode five Kv7 K+ channel subunits (Kv7.1–Kv7.5). Four of these (Kv7.2–Kv7.5) are expressed in the nervous system. Kv7.2 and Kv7.3 are the principal molecular components of the slow voltage-gated M-channel, which widely regulates neuronal excitability, although other subunits may contribute to M-like currents in some locations.

KCNQ4 (Potassium voltage-gated channel subfamily KQT member 4) up-regulates the quantity of [this small molecule] by relocalization.
  Evidence (PMID 19298256; Homo sapiens): KCNQ genes encode five Kv7 K+ channel subunits (Kv7.1–Kv7.5). Four of these (Kv7.2–Kv7.5) are expressed in the nervous system. Kv7.2 and Kv7.3 are the principal molecular components of the slow voltage-gated M-channel, which widely regulates neuronal excitability, although other subunits may contribute to M-like currents in some locations.

KCNQ5 (Potassium voltage-gated channel subfamily KQT member 5) up-regulates the quantity of [this small molecule] by relocalization.
  Evidence (PMID 19298256; Homo sapiens): KCNQ genes encode five Kv7 K+ channel subunits (Kv7.1–Kv7.5). Four of these (Kv7.2–Kv7.5) are expressed in the nervous system. Kv7.2 and Kv7.3 are the principal molecular components of the slow voltage-gated M-channel, which widely regulates neuronal excitability, although other subunits may contribute to M-like currents in some locations.

LETM1 (Mitochondrial proton/calcium exchanger protein) up-regulates the quantity of [this small molecule] by relocalization.
  Evidence (PMID 29123128; Mus musculus): Others have suggested that LETM1 plays an essential role in mitochondrial K+ homeostasis by mediating the mitochondrial K+/H+ exchange

KCNC1 (Voltage-gated potassium channel KCNC1) down-regulates the quantity of [this small molecule] by relocalization.
  Evidence (PMID 11506885; Homo sapiens): Kv3 currents are activated specifically during action potential repolarization. Analysis of the Kv3 subfamily of K+ channel subunits has lead to the discovery of a new class of neuronal voltage-gated K+ channels characterized by positively shifted voltage dependencies and very fast deactivation rates. These properties are adaptations that allow these channels to produce currents that can specifically enable fast repolarization of action potentials without compromising spike initiation or height

KCNC2 (Voltage-gated potassium channel KCNC2) down-regulates the quantity of [this small molecule] by relocalization.
  Evidence (PMID 11506885; Homo sapiens): Kv3 currents are activated specifically during action potential repolarization. Analysis of the Kv3 subfamily of K+ channel subunits has lead to the discovery of a new class of neuronal voltage-gated K+ channels characterized by positively shifted voltage dependencies and very fast deactivation rates. These properties are adaptations that allow these channels to produce currents that can specifically enable fast repolarization of action potentials without compromising spike initiation or height

KCNC3 (Voltage-gated potassium channel KCNC3) down-regulates the quantity of [this small molecule] by relocalization.
  Evidence (PMID 11506885; Homo sapiens): Kv3 currents are activated specifically during action potential repolarization. Analysis of the Kv3 subfamily of K+ channel subunits has lead to the discovery of a new class of neuronal voltage-gated K+ channels characterized by positively shifted voltage dependencies and very fast deactivation rates. These properties are adaptations that allow these channels to produce currents that can specifically enable fast repolarization of action potentials without compromising spike initiation or height

KCNC4 (Voltage-gated potassium channel KCNC4) down-regulates the quantity of [this small molecule] by relocalization.
  Evidence (PMID 11506885; Homo sapiens): Kv3 currents are activated specifically during action potential repolarization. Analysis of the Kv3 subfamily of K+ channel subunits has lead to the discovery of a new class of neuronal voltage-gated K+ channels characterized by positively shifted voltage dependencies and very fast deactivation rates. These properties are adaptations that allow these channels to produce currents that can specifically enable fast repolarization of action potentials without compromising spike initiation or height

KCND3 (A-type voltage-gated potassium channel KCND3) down-regulates the quantity of [this small molecule] by relocalization.
  Evidence (PMID 24762397; Mus musculus): Kv4.3 belongs to voltage activated (Kv) K+ channel, mammalian Shal-related family. It is encoded by KCND3 gene and expressed in heart, brain and smooth muscle. Transient outward K+ current (I(to)) plays a crucial role in the early phase of cardiac action potential repolarization. Kv4.3 K(+) channel is an important component of I(to). The function and expression of Kv4.3 K(+) channel decrease in variety of heart diseases, especially in heart hypertrophy/heart failure.

KCNE3 (Potassium voltage-gated channel subfamily E member 3) down-regulates the quantity of [this small molecule] by relocalization.
  Evidence (PMID 11506885; Homo sapiens): Kv3 currents are activated specifically during action potential repolarization. Analysis of the Kv3 subfamily of K+ channel subunits has lead to the discovery of a new class of neuronal voltage-gated K+ channels characterized by positively shifted voltage dependencies and very fast deactivation rates. These properties are adaptations that allow these channels to produce currents that can specifically enable fast repolarization of action potentials without compromising spike initiation or height

KCNMA1 (Calcium-activated potassium channel subunit alpha-1) down-regulates the quantity of [this small molecule] by relocalization.
  Evidence (PMID 31152168; Homo sapiens, neuron): The large-conductance Ca2+- and voltage-activated K+ (BK) channel is a tetramer consisting of four α-subunits encoded by the KCNMA1 gene on chromosome 10q22.3.

KCNS1 (Delayed-rectifier potassium channel regulatory subunit KCNS1) down-regulates the quantity of [this small molecule] by relocalization.
  Evidence (PMID 10484328; Cricetulus griseus, CHO cell): We describe the cloning and characterization of the first human members, hKv9.1 and hKv9.3, of the electrically silent delayed-rectifying-like K+ channel subfamily.

KCNS3 (Delayed-rectifier potassium channel regulatory subunit KCNS3) down-regulates the quantity of [this small molecule] by relocalization.
  Evidence (PMID 10484328; Cricetulus griseus, CHO cell): We describe the cloning and characterization of the first human members, hKv9.1 and hKv9.3, of the electrically silent delayed-rectifying-like K+ channel subfamily.

SLC24A1 (Sodium/potassium/calcium exchanger 1) down-regulates the quantity of [this small molecule] by relocalization.
  Evidence (PMID 30173760; Homo sapiens): K+-dependent Na+-Ca2+ Exchangers (NCKX) are bi-directional plasma membrane Ca2+ transporters which belong to the Solute Carrier Family 24 A (SLC24 A) of membrane transporters. NCKXs operate via the alternating access model and mediate the extrusion of one Ca2+ ion coupled with one K+ ion in exchange for four Na+ ions (4Na+↔ 1Ca2+ + 1 K+)

SLC24A2 (Sodium/potassium/calcium exchanger 2) down-regulates the quantity of [this small molecule] by relocalization.
  Evidence (PMID 30173760; Homo sapiens): K+-dependent Na+-Ca2+ Exchangers (NCKX) are bi-directional plasma membrane Ca2+ transporters which belong to the Solute Carrier Family 24 A (SLC24 A) of membrane transporters. NCKXs operate via the alternating access model and mediate the extrusion of one Ca2+ ion coupled with one K+ ion in exchange for four Na+ ions (4Na+↔ 1Ca2+ + 1 K+)

SLC24A3 (Sodium/potassium/calcium exchanger 3) down-regulates the quantity of [this small molecule] by relocalization.
  Evidence (PMID 30173760; Homo sapiens): K+-dependent Na+-Ca2+ Exchangers (NCKX) are bi-directional plasma membrane Ca2+ transporters which belong to the Solute Carrier Family 24 A (SLC24 A) of membrane transporters. NCKXs operate via the alternating access model and mediate the extrusion of one Ca2+ ion coupled with one K+ ion in exchange for four Na+ ions (4Na+↔ 1Ca2+ + 1 K+)

SLC24A4 (Sodium/potassium/calcium exchanger 4) down-regulates the quantity of [this small molecule] by relocalization.
  Evidence (PMID 30173760; Homo sapiens): K+-dependent Na+-Ca2+ Exchangers (NCKX) are bi-directional plasma membrane Ca2+ transporters which belong to the Solute Carrier Family 24 A (SLC24 A) of membrane transporters. NCKXs operate via the alternating access model and mediate the extrusion of one Ca2+ ion coupled with one K+ ion in exchange for four Na+ ions (4Na+↔ 1Ca2+ + 1 K+)

SLC24A5 (Sodium/potassium/calcium exchanger 5) down-regulates the quantity of [this small molecule] by relocalization.
  Evidence (PMID 30173760; Homo sapiens): K+-dependent Na+-Ca2+ Exchangers (NCKX) are bi-directional plasma membrane Ca2+ transporters which belong to the Solute Carrier Family 24 A (SLC24 A) of membrane transporters. NCKXs operate via the alternating access model and mediate the extrusion of one Ca2+ ion coupled with one K+ ion in exchange for four Na+ ions (4Na+↔ 1Ca2+ + 1 K+)

Regulated entity: potassium(1+)
Identifier: CHEBI:29103